Organism: Homo sapiens
Source: DisGeNet, disease

Members (2):
ALDH5A1, CPT2

Category: Central Nervous System Metabolic Disorders